Reaction: deoxyadlupulone + dimethylallyl diphosphate = diphosphate + H(+) + adlupulone
Mass and charge balanced.

The same reaction in each source database:
- MetaCyc: prenyl diphosphate + deoxyadlupulone => diphosphate + adlupulone
- Rhea: deoxyadlupulone + dimethylallyl diphosphate = adlupulone + diphosphate + H(+)
- ModelSEED: DMAPP + 4,6--diprenylphlormethylbutanophenone = PPi + 2 H+ + adlupulone

Names: 2-acyl-4-prenylphloroglucinol 6-prenyltransferase
EC numbers: 2.5.1.137 (2-acyl-4-prenylphloroglucinol 6-prenyltransferase)
Source identifiers: MetaCyc RXN-18450, Rhea 51800, ModelSEED rxn47744
MetaNetX MNXR169746
